D-perosamine (cpd25665) in ModelSEED biochemistry

formula C6H14NO4, charge 1, mass 163.0; SMILES C[C@@H](O)[C@@H]([NH3+])[C@H](O)[C@H](O)C=O; InChIKey UEHGPSGGFKLPTD-KVTDHHQDSA-O

Synonyms: aldehydo-D-perosamine

MetaCyc CPD-9386

Formed in:
- D-perosamine [outside] <=> D-perosamine [inside] (rxn29437)
- H+ [outside] + D-perosamine [outside] <=> H+ [inside] + D-perosamine [inside] (rxn29606)
- H2O [inside] + ATP [inside] + D-perosamine [outside] => ADP [inside] + Phosphate [inside] + H+ [inside] + D-perosamine [inside] (rxn29758)